myricetin
Aphis gossypii, Comparative Toxicogenomics Database, MeSH C040015

Myricetin binds to protein:
- GSTS1 (PMID 25512683)
